One subsystem of OptFlux repository model iCM925, a genome-scale metabolic model of an organism that the file does not name: 2 reactions and 2 genes.

- dmbzid + nicrnt -> 5prdmbz + h + nac in the cytoplasm. Nicotinate-nucleotide dimethylbenzimidazole phosphoribosyltransferase (EC 2.4.2.21), encoded by Cbei_1262.
- 5prdmbz + h2o -> pi + rdmbzi in the cytoplasm. Alpha-ribazole 5-phosphate phosphatase (EC 3.1.3.73), encoded by Cbei_1267.

Subsystem: Porphyrin and chlorophyll metabolism /// Riboflavin metabolism